Pathway figure: Dysregulation of FBW7 in malignant lymphoproliferative disorders
Paper: Dysregulation of FBW7 in malignant lymphoproliferative disorders. Xin Wan, et al. Front Oncol. 2022;12:988138. PMC9707496, F2
Text mining of the figure suggests these Homo sapiens genes: STAT3, EP300, CREBBP
Text mining of the figure suggests these Mus musculus genes: Stat3, Myc, Ep300, Crebbp

Caption: Schematic diagram of FBW7-mediated oncogene and signaling pathway in B lymphoproliferative malignancies. 1) CREBBP/EP300 mutations inhibit H3K27 acetylation, downregulate FBW7 expression, and activate the Notch pathway to promote cell proliferation. 2) Dysregulation of FBW7 could upregulate Stat3 expression and increase downstream antiapoptotic target genes, including c-Myc, Mcl-1, and Bcl-2, to induce cell proliferation and inhibit apoptosis.
